Curcumin
Chlorocebus aethiops, Comparative Toxicogenomics Database, MeSH D003474

Effects on cell and tissue processes:
- Curcumin inhibits the reaction [fumonisin B1 results in increased cell death], in Kidney, Cell Line (PMID 25925693)
